Organism: Homo sapiens
Source: KEGG-PC, pathway

Members (24):
- ACER3, ARSA, ASAH1, B4GALT6, CERK, DEGS1, GAL3ST1, GALC, GBA1, GLA, GLB1, KDSR, LCT, PLPP3, Q5JQI0, SGMS1, SGMS2, SGPL1, SGPP1, SMPD1, SPHK2, SPTLC1, UGCG, UGT8

Category: Sphingolipid metabolism